Relations of Homo sapiens GBF1 in PhosphoSitePlus, through Pathway Commons

GBF1 has its phosphorylation controlled by AURKB [PMID 18669648, 20068231, 20815410, 21406692, 21712546, 22115753 and 11 more]; CSNK2A1 [PMID 29898406]; PRKAA1 [PMID 18063581, 19690332, 20058876, 20736484, 21983960, 23418352 and 6 more]; SRC [PMID 20562096, 34870592, 37604968].